pyrrole-2,3,5-tricarboxylic acid
Mus musculus, Comparative Toxicogenomics Database, MeSH C071226

Interactions in context:
- A gene mutant form results in decreased abundance of pyrrole-2,3,5-tricarboxylic acid (PMID 9548375)
- OCA2 gene mutant form results in decreased abundance of pyrrole-2,3,5-tricarboxylic acid (PMID 12064459, 9548375)
- TYR gene mutant form results in decreased abundance of pyrrole-2,3,5-tricarboxylic acid (PMID 9548375)
- TYRP1 gene mutant form results in increased abundance of pyrrole-2,3,5-tricarboxylic acid (PMID 9548375)
